AK3 (Homo sapiens): relations recorded in Comparative Toxicogenomics Database
Pathway Commons computed the links between genes from records about chemicals. Many just mean that two genes share a chemical or a treatment in the cited papers.

AK3 has its expression controlled by FGF2 [PMID 37664457]; INS [PMID 28628672]; NOG [PMID 27188386]; PPARA [PMID 19710929].
AK3 is affected by 2-methylcholine [PMID 21179406]; 3-isobutyl-1-methyl-7H-xanthine [PMID 28628672]; 4,4'-sulfonyldiphenol [PMID 28628672, 34186270]; Bisphenol B [PMID 34186270]; CGP 52608 [PMID 28238834]; Gold [PMID 25523186]; N(alpha)-methyl-L-tryptophan [PMID 31054353]; Selenium [PMID 19244175]; Tungsten carbide [PMID 18078969]; Vincristine [PMID 23649840]; Vitamin E [PMID 19244175]; Zinc deficiency [PMID 15984569]; acrolein [PMID 32699268]; all-trans-retinoic acid [PMID 21934132]; alpha-pinene [PMID 32699268]; aristolochic acid A [PMID 33212167]; benzo[a]pyrene [PMID 27901495, 32717239]; bisphenol A [PMID 34186270, 37567409]; bisphenol F [PMID 28628672, 34186270]; cadmium dichloride [PMID 18804290, 24527689, 25596134, 33453195]; chloroacetaldehyde [PMID 25596134]; cidofovir anhydrous [PMID 25596134]; cisplatin [PMID 25596134]; clodronic acid [PMID 25596134]; cobalt atom [PMID 18078969].
AK3 is affected by cobalt dichloride [PMID 19376846]; copper(II) sulfate [PMID 19549813]; cyclosporin A [PMID 25562108, 25596134]; dexamethasone [PMID 28628672]; diethylstilbestrol [PMID 36621641]; dioxygen [PMID 25596134]; dorsomorphin [PMID 27188386]; doxorubicin [PMID 26873546, 29803840]; ethyl methanesulfonate [PMID 23649840]; hydrogen peroxide [PMID 18951874]; indometacin [PMID 28628672]; ivermectin [PMID 32959892]; lead(0) [PMID 31636367]; nickel dichloride [PMID 17312168]; ozone [PMID 32699268]; perfluorooctanoic acid [PMID 26879310]; phenylmercury acetate [PMID 26272509, 27188386]; pirinixic acid [PMID 19710929]; sarin [PMID 19522546]; silicon dioxide [PMID 25895662]; sunitinib [PMID 31533062]; temozolomide [PMID 31758290]; thapsigargin [PMID 22378314]; tunicamycin [PMID 22378314]; volatile organic compound [PMID 32699268].
AK3 is affected by zoledronic acid [PMID 25596134].
AK3 is in a complex with RORA.